Possible Homo sapiens genes, matched automatically to the figure's text: IGF1, IGF2, BCL2, CXCR4, NANOG, BAX, BAK1

Caption: Schematic of the canonical pathway of apoptosis regulation by signaling of the IGF system. IGF-1 binds to insulin-like growth factor receptor 1 (IGFR-1); IGF-2 binds to IGFR-1, IGFR-2, and insulin receptor (IR), and two factors activate the PI3K/AKT pathway, up- and down-regulating expression of anti-apoptotic and apoptotic genes, respectively.
Paper: Pluripotency and Growth Factors in Early Embryonic Development of Mammals: A Comparative Approach. Lola Llobat. Vet Sci. 2021 May;8(5):78. PMC8147802, F2
Pathway figure: Pluripotency and Growth Factors in Early Embryonic Development of Mammals: A Comparative Approach
